Relations of Homo sapiens DUSP6 in PhosphoSitePlus, through Pathway Commons

DUSP6 has its phosphorylation controlled by MAPK1 [PMID 15632084, 19106095, 22848439]; MAPK3 [PMID 15632084, 19106095, 22848439].